EC 1.14.19.19: sphingolipid 10-desaturase (BRENDA)
Synonyms: DELTA10 desaturase, DesA, DesB, diene DELTA10-desaturase, sphingolipid DELTA10-desaturase

Chazarreta Cifre, L.; Alemany, M.; de Mendoza, D.; Altabe, S. Exploring the biosynthesis of unsaturated fatty acids in Bacillus cereus ATCC 14579 and functional characterization of novel acyl-lipid desaturases (2013), Appl. Environ. Microbiol., 79, 6271-6279.
Organisms: Bacillus cereus, Bacillus cereus ATCC 14579
Natural substrates and products: (4E,8E)-sphinga-4,8-dienine ceramide + flavodoxin + O2 + H+ -> ? [Bacillus cereus, Bacillus cereus ATCC 14579]
Cofactors: flavodoxin YkuN [Bacillus cereus]; flavodoxin YkuP [Bacillus cereus]
Expression: up-regulated (the expression or the activities of the enzyme is upregulated by a downshift in growth temperature to 25°C) [Bacillus cereus]
Localisation: membrane [Bacillus cereus]
Cloning: expressed in Bacillus subtilis strain LSC0400 [Bacillus cereus]
Names used: DELTA10 desaturase [Bacillus cereus]; DesB [Bacillus cereus]

Diomande, S.E.; Nguyen-The, C.; Abee, T.; Tempelaars, M.H.; Broussolle, V.; Brillard, J. Involvement of the CasK/R two-component system in optimal unsaturation of the Bacillus cereus fatty acids during low-temperature growth (2015), Int. J. Food Microbiol., 213, 110-117.
Organisms: Bacillus cereus, Bacillus cereus ATCC 14579
Names used: DELTA10 desaturase [Bacillus cereus]; DesB [Bacillus cereus]

Michaelson, L.; Markham, J.; Zäeuner, S.; Matsumoto, M.; Chen, M.; Cahoon, E.; Napier, J. Identification of a cytochrome b5-fusion desaturase responsible for the synthesis of triunsaturated sphingolipid long chain bases in the marine diatom Thalassiosira pseudonana (2013), Phytochemistry, 90, 50-55.
Organisms: Thalassiosira pseudonana
Protein: desA (Q4G2T3)
Natural substrates and products: (4E,8E)-sphinga-4,8-dienine ceramide + ferrocytochrome b5 + O2 + H+ -> (4E,8E,10E)-sphinga-4,8,10-trienine ceramide + ferricytochrome b5 + H2O
Cofactors: cytochrome b5
Cloning: expressed in Yarrowia lipolytica strain ATCC 90811 and in Pichia pastoris strain PpDELTAc9m
Names used: DesA; diene DELTA10-desaturase; sphingolipid DELTA10-desaturase

Tian, Y.; Zhao, G.Y.; Fang, W.; Xu, Q.; Tan, R.X. DELTA10(E)-Sphingolipid desaturase involved in fusaruside mycosynthesis and stress adaptation in Fusarium graminearum (2015), Sci. Rep., 5, 10486 .
Organisms: Fusarium graminearum, Fusarium graminearum CBS123657
Protein: A0A016Q182 [Fusarium graminearum, Fusarium graminearum CBS123657]
Natural substrates and products: cerebroside B + 2 ferrocytochrome b5 + O2 + 2 H+ -> fusaruside + 2 ferricytochrome b5 + 2 H2O (a (4E,8E)-sphinga-4,8-dienine ceramide) [Fusarium graminearum, Fusarium graminearum CBS123657]
Substrates and products: cerebroside B + 2 ferrocytochrome b5 + O2 + 2 H+ -> fusaruside + 2 ferricytochrome b5 + 2 H2O (a (4E,8E)-sphinga-4,8-dienine ceramide, high substrate) [Fusarium graminearum, Fusarium graminearum CBS123657]; LC-MS screenings of sphingolipid-enriched fractions and in vitro enzymatic synthesis of fusaruside by recombinant DELTA 10(E)-SD. The enzyme shows no reactivity towards 2-methylbutene-bearing molecules including citral, isochromophilone VI, nerolidol, phytolorvitamin D1 and cerebroside B derived ceramide. The presence of the C9-methyl group is essential for the sphingolipid DELTA 10-desaturase activity, mutational analysis [Fusarium graminearum, Fusarium graminearum CBS123657]
Cofactors: cytochrome b5 [Fusarium graminearum]; the enzyme assay is performed with 2 mM NADH [Fusarium graminearum]
KM: Michaelis-Menten steady-state kinetics [Fusarium graminearum]; 0.00206 mM for cerebroside B (recombinant wild-type enzyme, pH 8.0, 28°C) [Fusarium graminearum]
Function: metabolism (the fusaruside biosynthetic pathway involves the enzyme, overview) [Fusarium graminearum]; physiological function (the enzyme catalyzes the regiospecific biosynthesis of fusaruside, a 10,11-unsaturated immunosuppressive fungal sphingolipid through desaturation of cerebroside B, an abundant fungal sphingolipid. The conserved histidines of DELTA 10(E)-SD are essential for the 10,11-desaturation catalysis, which is also preconditioned by the C9-methylation of the substrate. Enzyme DELTA 10(E)-SD improves survival of fungal strains in chill and salinity) [Fusarium graminearum]
Localisation: membrane [Fusarium graminearum]
Source tissue: mycelium [Fusarium graminearum]
Variants: D281A (site-directed mutagenesis, the expressed mutant enzyme is soluble but catalytically inactive) [Fusarium graminearum]; H280A (site-directed mutagenesis of a conserved His residue of the histidine box, the expressed mutant enzyme is soluble but catalytically inactive) [Fusarium graminearum]; H284A (site-directed mutagenesis of a conserved His residue of the histidine box, the expressed mutant enzyme is soluble but catalytically inactive) [Fusarium graminearum]; H317A (site-directed mutagenesis of a conserved His residue of the histidine box, the expressed mutant enzyme is soluble but catalytically inactive) [Fusarium graminearum]; H320A (site-directed mutagenesis of a conserved His residue of the histidine box, the expressed mutant enzyme is soluble but catalytically inactive) [Fusarium graminearum]; H321A (site-directed mutagenesis of a conserved His residue of the histidine box, the expressed mutant enzyme is soluble but catalytically inactive) [Fusarium graminearum]; H504A (site-directed mutagenesis of a conserved His residue of the histidine box, the expressed mutant enzyme is soluble but catalytically inactive) [Fusarium graminearum]; H505A (site-directed mutagenesis of a conserved His residue of the histidine box, the expressed mutant enzyme is soluble but catalytically inactive) [Fusarium graminearum]; knockout of the DELTA10(E)-SD gene abolishes fusaruside production, overview [Fusarium graminearum]; V502A (site-directed mutagenesis, the expressed mutant enzyme is soluble and shows slightly reduced catalytic activity compared to the wild-type enzyme) [Fusarium graminearum]
pH optimum: 8 (assay at) [Fusarium graminearum]
Temperature optimum: 28 °C (assay at) [Fusarium graminearum]
Cloning: recombinant expression of His6-tagged wild-type and mutant enzymes in Pichia pastoris strain GS115 [Fusarium graminearum]
Purification: recombinant His6-tagged wild-type and mutant enzymes from Pichia pastoris strain GS115 by nickel affinity chromatography [Fusarium graminearum]
Application: medicine (the enzyme can be useful for production of fusaruside, a 10,11-unsaturated immunosuppressive fungal sphingolipid with medical potentials for treating liver injury and colitis) [Fusarium graminearum]; synthesis (the enzyme can be useful for production of fusaruside, a 10,11-unsaturated immunosuppressive fungal sphingolipid with medical potentials for treating liver injury and colitis, DELTA 10(E)-sphingolipid desaturase as a new regiospecific biocatalyst) [Fusarium graminearum]
Names used: DELTA 10(E)-SD [Fusarium graminearum]; DELTA 10(E)-sphingolipid desaturase [Fusarium graminearum]; sphingolipid 10,11-desaturase [Fusarium graminearum]